MNXR171150: reaction in the MetaNetX namespace

Reaction: NADH (MNXM10) + FAD (MNXM1364149) + O2 (MNXM735438) = H(+) (MNXM1) + FADH2-C4alpha-hydroperoxide (MNXM746846) + NAD(+) (MNXM8)
Mass and charge balanced.

The same reaction in each source database:
- Rhea 58604: FAD + NADH + O2 + 2 H(+) = FADH2-C4alpha-hydroperoxide + NAD(+)
